2-LTR circle formation

Organism: Homo sapiens
Source: Reactome R-HSA-164843

Part of: Integration of provirus

The formation of 2-LTR circles requires the action of the cellular non-homologous DNA end-joining pathway. Specifically the cellular Ku, XRCC4 and ligase IV proteins are needed. Evidence for this is provided by the observation that cells mutant in these functions do not support detectable formation of 2-LTR circles, though integration and formation of 1-LTR circles are mostly normal. The reaction takes place in the nucleus, and formation of 2-LTR circles has been used as a surrogate assay for nuclear transport. It has also been suggested that the NHEJ system affects the toxicity of retroviral infection.
PMID: 16175173, 16291214, 14517098

Steps in order:

Step 1. Association of Ku heterodimer with viral DNA ends
The Ku protein can be found bound to active PICs in the cytoplasm. However, ligation of the viral DNA ends to form 2-LTR circles takes place in the nucleus.
Inputs: XRCC5:XRCC6 + IN bound to sticky 3' ends of viral DNA in PIC
Outputs: viral PIC proteins + Ku proteins bound to viral DNA
Takes place in: nucleoplasm
Where:
  XRCC5:XRCC6 = complex of XRCC5, XRCC6
  IN bound to sticky 3' ends of viral DNA in PIC = complex of VIF (P69723) protein, p6 protein, HMGA1, IN bound to sticky 3' ends of viral DNA, VPR (P69726) protein, PSIP1, MA, BANF1, VPU (P05919) protein, REV (P04618) protein
  p6 protein = any of p6 (P04591) (gag), p6 (P04585) (gag-pol)
  IN bound to sticky 3' ends of viral DNA = complex of viral DNA with 3' sticky ends, 2 IN (Integrase) (P04585) protein (gag-pol)
  viral DNA with 3' sticky ends = complex of viral plus strand DNA with sticky 3' end, viral minus strand DNA with sticky 3' end
  MA = any of MA (P04591) protein (gag), MA (P04585) protein (gag-pol)
  viral PIC proteins = complex of VIF (P69723) protein, p6 protein, HMGA1, VPR (P69726) protein, PSIP1, MA, BANF1, VPU (P05919) protein, REV (P04618) protein
  Ku proteins bound to viral DNA = complex of XRCC5:XRCC6, linear duplex viral DNA, 2 IN (Integrase) (P04585) protein (gag-pol)
  linear duplex viral DNA = complex of viral plus strand DNA (full-length), viral minus strand DNA (full-length)
PMID: 11406603
Follows, from another pathway: Import of PIC to the Host Nucleus (in Integration of provirus)
Followed by: step 2

Step 2. Association of XRCC4:DNA ligase IV complex with viral DNA ends
XRCC4 and DNA ligase 4 are recruited to the complex containing viral DNA.
Inputs: XRCC4:LIG4 + Ku proteins bound to viral DNA
Outputs: viral DNA:Ku proteins:XRCC4:DNA ligase IV complex
Takes place in: nucleoplasm
Where:
  XRCC4:LIG4 = complex of XRCC4 homodimer, LIG4
  XRCC4 homodimer = complex of 2 XRCC4
  viral DNA:Ku proteins:XRCC4:DNA ligase IV complex = complex of XRCC4:LIG4, Ku proteins bound to viral DNA
Followed by: step 3

Step 3. 2-LTR formation due to circularization of viral DNA
Viral DNA that does not become integrated can undergo another fate, which is to have the two viral DNA ends joined together to form a 2-LTR circle. This reaction requires Ku, XRCC4 and ligase 4.
Inputs: viral DNA:Ku proteins:XRCC4:DNA ligase IV complex
Outputs: XRCC5:XRCC6 + 2-LTR form of circular viral DNA + XRCC4:LIG4 + 2 IN (Integrase) (P04585) protein (gag-pol)
Takes place in: nucleoplasm
Catalyst: viral DNA:Ku proteins:XRCC4:DNA ligase IV complex, DNA ligase activity (active unit: LIG4) (EC 6.5.1)
Where:
  2-LTR form of circular viral DNA = complex of viral plus strand DNA after ligation, viral minus strand DNA after ligation
PMID: 16291214

Genes (7): BANF1, HMGA1, LIG4, PSIP1, XRCC4, XRCC5, XRCC6
HIV-1 M:B_HXB2R genes: gag, gag-pol, rev, vif, vpr, vpu